Anthocyanidin 3-glucoside-5-hydroxycinnamoylglucoside (cpd12863) in ModelSEED biochemistry

formula C36H29O15R8, charge 1, mass 0.0; SMILES *c1c(*)c(*)c(-c2[o+]c3c(*)c(*)c(*)c(O[C@@H]4O[C@H](COC(=O)/C=C/c5ccc(O)cc5)[C@@H](O)[C@H](O)[C@H]4O)c3cc2O[C@@H]2O[C@H](CO)[C@@H](O)[C@H](O)[C@H]2O)c(*)c1*

Synonyms: CPD-7278; an anthocyanidin 3-O-beta-D-glucoside 5-O-beta-D-(6-O-4-hydroxycinnamoylglucoside); an anthocyanidin 3-glucoside-5-(4-hydroxycinnamoyl)glucoside

KEGG C06363; MetaCyc CPD-7278

Formed in:
- Anthocyanidin-3,5-diglucoside + Hydroxycinnamoyl-CoA <=> CoA + Anthocyanidin 3-glucoside-5-hydroxycinnamoylglucoside (rxn06868, EC 2.3.1.153)
- 4-Coumaroyl-CoA + Anthocyanidin-3,5-diglucoside <=> CoA + Anthocyanidin 3-glucoside-5-hydroxycinnamoylglucoside (rxn46103)